Lipoprotein biosynthesis (diacylglyceryl transfer) in Pseudomonas savastanoi pv. phaseolicola (strain 1448A / Race 6) (Pseudomonas syringae pv. phaseolicola (strain 1448A / Race 6))

Class: Protein modification

Member: Phosphatidylglycerol--prolipoprotein diacylglyceryl transferase, gene lgt (PSPPH_4873), UniProt Q48CC8, EC 2.5.1.145
  L-cysteinyl-[prolipoprotein] + a 1,2-diacyl-sn-glycero-3-phospho-(1'-sn-glycerol) = an S-1,2-diacyl-sn-glyceryl-L-cysteinyl-[prolipoprotein] + sn-glycerol 1-phosphate + H(+) [RHEA:56712]
  Location: Cell inner membrane; Multi-pass membrane protein
  Function: Catalyzes the transfer of the diacylglyceryl group from phosphatidylglycerol to the sulfhydryl group of the N-terminal cysteine of a prolipoprotein, the first step in the formation of mature lipoproteins.
  Evidence for the pathway: by sequence model
